References for The Insulin-induced Gene 1 & 2 Protein (INSIG) Family (TC 9.B.418)
============================================================

Gong, Y., J.N. Lee, M.S. Brown, J.L. Goldstein, and J. Ye. (2006). Juxtamembranous aspartic acid in Insig-1 and Insig-2 is required for cholesterol homeostasis. Proc. Natl. Acad. Sci. USA 103: 6154-6159.
Jo, Y., P.C. Lee, P.V. Sguigna, and R.A. DeBose-Boyd. (2011). Sterol-induced degradation of HMG CoA reductase depends on interplay of two Insigs and two ubiquitin ligases, gp78 and Trc8. Proc. Natl. Acad. Sci. USA 108: 20503-20508.
Radhakrishnan, A., Y. Ikeda, H.J. Kwon, M.S. Brown, and J.L. Goldstein. (2007). Sterol-regulated transport of SREBPs from endoplasmic reticulum to Golgi: oxysterols block transport by binding to Insig. Proc. Natl. Acad. Sci. USA 104: 6511-6518.
Wang, Y.J., Y. Bian, J. Luo, M. Lu, Y. Xiong, S.Y. Guo, H.Y. Yin, X. Lin, Q. Li, C.C.Y. Chang, T.Y. Chang, B.L. Li, and B.L. Song. (2017). Cholesterol and fatty acids regulate cysteine ubiquitylation of ACAT2 through competitive oxidation. Nat. Cell Biol. 19: 808-819.
Xu, D., Z. Wang, Y. Xia, F. Shao, W. Xia, Y. Wei, X. Li, X. Qian, J.H. Lee, L. Du, Y. Zheng, G. Lv, J.S. Leu, H. Wang, D. Xing, T. Liang, M.C. Hung, and Z. Lu. (2020). The gluconeogenic enzyme PCK1 phosphorylates INSIG1/2 for lipogenesis. Nature 580: 530-535.
Yabe, D., M.S. Brown, and J.L. Goldstein. (2002). Insig-2, a second endoplasmic reticulum protein that binds SCAP and blocks export of sterol regulatory element-binding proteins. Proc. Natl. Acad. Sci. USA 99: 12753-12758.
Yan, R., P. Cao, W. Song, H. Qian, X. Du, H.W. Coates, X. Zhao, Y. Li, S. Gao, X. Gong, X. Liu, J. Sui, J. Lei, H. Yang, A.J. Brown, Q. Zhou, C. Yan, and N. Yan. (2021). A structure of human Scap bound to Insig-2 suggests how their interaction is regulated by sterols. Science 371:.